Relations of Homo sapiens 3-oxo-5,6-dehydrosuberyl-CoA in HumanCyc, through Pathway Commons
These relations were computed from reaction records, so a cited paper may support only one of the underlying steps.

3-oxo-5,6-dehydrosuberyl-CoA is produced from 2,3-didehydroadipoyl-CoA(5-); acetyl-CoA(4-).